Regulon: NarP regulon
Species: Shewanella oneidensis MR-1
Database: RegPrecise 3
Biological process: Nitrate and nitrite respiration
Effector: Nitrite; Nitrate
Regulator family: LuxR
Regulator locus tag: SO3982
Regulog: NarP - Shewanellaceae
Regulator type: Transcription factor
Regulation mode: activator (repressor)
Size: 39 genes in 19 operons
Method: comparative genomics reconstruction; positions are relative to the first gene's start codon

Regulated operons:
- narQ-narP. Site: TACCTCTTAGGGGGTA at -199 (score 5.1). Genes: narQ (SO3981): Nitrate/nitrite sensor protein NarQ (EC 2.7.3.-); narP (SO3982): Nitrate/nitrite response regulator protein NarP, LuxR family.
- SO3058-SO3057-SO3056. Site: TACCTCCTTTTAGGTG at -77 (score 4.3). Genes: SO3058: Flavocytochrome c, flavin subunit; SO3057: Phenylalanine/histidine ammonia-lyase family protein; SO3056: Flavocytochrome c, heme submit.
- SO4520. Site: TACTCCATTCGAGGTA at -95 (score 4.4). Genes: SO4520: Coproporphyrinogen III oxidase, oxygen-independent.
- fccA. Site: TATCCCTTATTAAGTA at -43 (score 4.5). Genes: fccA (SO0970): Fumarate reductase flavoprotein subunit (EC 1.3.99.1).
- ompW. Site: TACCTAAAAATAAGTA at -135 (score 4.6). Genes: ompW (SO1673): Outer membrane protein W precursor.
- nrfA. Site: TACCCCCTAAGAGGTA at -95 (score 5.2). Genes: nrfA (SO3980): Nitrite reductase, cytochrome c(552) (EC 1.7.2.2).
- SO3141-SO3141-SO3141. Site: TACTTCCAAAGATATA at -205 (score 4.3). Genes: SO3141 (SO3140.1): Nonaheme cytochrome c lipoprotein; SO3141 (SO3140.2): Nonaheme cytochrome c lipoprotein; SO3141 (SO3140.3): Nonaheme cytochrome c lipoprotein.
- adhB. Site: TACCCCTTAATTGGTA at -68 (score 5.1). Genes: adhB (SO1490): Alcohol dehydrogenase, iron-containing (EC 1.1.1.1).
- mtrF. Site: TACCACTTTATAAGTA at -80 (score 4.9). Genes: mtrF (SO1659): Decaheme cytochrome c MtrF.
- nnrS. Site: TACTCATAAGGGGATA at -78 (score 4.2). Genes: nnrS (SO2805): Heme-copper-containing inner membrane protein.
- moaA-moaC-moaD-moaE-modA-modB-modC. Site: TACCTGTTTAGGGGTA at -167 (score 4.8). Genes: moaA (SO4452): Molybdenum cofactor biosynthesis protein MoaA; moaC (SO4451): Molybdenum cofactor biosynthesis protein MoaC; moaD (SO4450): Molybdenum cofactor biosynthesis protein MoaD; moaE (SO4449): Molybdenum cofactor biosynthesis protein MoaE; modA (SO4448): Molybdenum ABC transporter, substrate-binding protein (TC 3.A.1.8.1); modB (SO4447): Molybdenum ABC transporter, permease protein (TC 3.A.1.8.1); modC (SO4446): Molybdenum ABC transporter, ATP-binding protein (TC 3.A.1.8.1).
- napD-napA-napG-napH-napB. Site: TACCTCTTGTGAGGTA at -119 (score 4.9). Genes: napD (SO0849): Periplasmic nitrate reductase component NapD; napA (SO0848): Periplasmic nitrate reductase precursor (EC 1.7.99.4); napG (SO0847): Periplasmic nitrate reductase, ferredoxin-type protein NapG; napH (SO0846): Periplasmic nitrate reductase, polyferredoxin NapH; napB (SO0845): Nitrate reductase cytochrome c550-type subunit.
- crp. Site: TAACTCTACAGAGTTA at -217 (score 4.2). Genes: crp (SO0624): Cyclic AMP receptor protein, transcriptional regulator Crp.
- SO3059. Site: CACCTAAAAGGAGGTA at -104 (score 3.9). Genes: SO3059: Predicted transcriptional activator.
- mtrC-mtrA-mtrB. Site: TACCTCTTTAGAAATA at -204 (score 5.2). Genes: mtrC (SO1778): Surface localized decaheme cytochrome c lipoprotein, MtrC; mtrA (SO1777): Periplasmic decaheme cytochrome c, MtrA; mtrB (SO1776): Outer membrane protein, MtrB.
- frdA-frdB. Site: TACCCGTTAAGGAGCA at -19 (score 4.2). Genes: frdA (SO0398): Fumarate reductase subunit A (EC 1.3.5.4); frdB (SO0399): Fumarate reductase subunit B (EC 1.3.5.4).
- omcA. Site: TACCTCAAAAGAAATA at -179 (score 4.8). Genes: omcA (SO1779): Surface localized decaheme cytochrome c lipoprotein, OmcA.
- omp35. Site: TACCTCTTTAGTGGTA at -255 (score 5.2). Genes: omp35 (SO3896): Outer membrane porin, predicted.
- psrA-psrB-psrC. Site: TACCCCTTTAGGAATA at -179 (score 5). Genes: psrA (SO4062): Polysulfide reductase, subunit A; psrB (SO4061): Polysulfide reductase, subunit B; psrC (SO4060): Polysulfide reductase, subunit C.
